Regulator: hsa-miR-329-5p
Type: microRNA
Organism: Homo sapiens
Identifier: URS000075BD0A_9606

Targets:
hsa-miR-329-5p (microRNA) represses the expression of WNT7B by post transcriptional regulation. PMID 25351956